Organism: Homo sapiens
Source: iPTMnet

Substrates (phosphorylation sites) (3):
- PIK3R1 (phosphoinositide-3-kinase regulatory subunit 1): S608 (neXtProt); PMID 23270540
- RPS6KB1 (ribosomal protein S6 kinase B1): T390 (HPRD); PMID 11279232, 18669648, 20068231
- CSF2RB (colony stimulating factor 2 receptor subunit beta): S585 (neXtProt); PMID 23526884

Enzyme: PIK3CA (phosphatidylinositol-4,5-bisphosphate 3-kinase catalytic subunit alpha)
